MNXR95231: Acgagbside hs intracellular transport

Reaction: Alpha GalNAc globoside (homo sapiens) (MNXM7051) [side 1] = Alpha GalNAc globoside (homo sapiens) (MNXM7051) [side 2]
Mass and charge balanced. Transport between compartments.
Compounds:
- Alpha GalNAc globoside (homo sapiens) (MNXM7051; biggM:acgagbside_hs)

The same reaction in each source database:
- BiGG ACGAGBSIDEtg (Acgagbside hs intracellular transport): Alpha GalNAc globoside (homo sapiens) [Golgi] = Alpha GalNAc globoside (homo sapiens) [cytosol]
- BiGG ACGAGBSIDEtl (Acgagbside hs intracellular transport): Alpha GalNAc globoside (homo sapiens) [lysosome] = Alpha GalNAc globoside (homo sapiens) [cytosol]
